MNXR142893: Exchange of gamma-Glutamyl-3-aminopropiononitrile

Reaction: gamma-glutamyl-beta-aminopropiononitrile (MNXM1104882) [side 1] = gamma-glutamyl-beta-aminopropiononitrile (MNXM1104882) [side 2]
Mass and charge balanced. Transport between compartments.
Compounds:
- gamma-glutamyl-beta-aminopropiononitrile (MNXM1104882; chebi:28092), C8H13N3O3, charge 0, SMILES N#CCCNC(=O)CC[C@H](N)C(=O)O

The same reaction in each source database:
- BiGG EX_HC01700_e (Exchange of gamma-Glutamyl-3-aminopropiononitrile): Gamma-Glutamyl-3-aminopropiononitrile [model boundary] = Gamma-Glutamyl-3-aminopropiononitrile [extracellular]
